Pathway: dTMP biosynthesis via salvage pathway
Organism: Burkholderia mallei (strain SAVP1)

Class: Pyrimidine metabolism

Sub-pathway: dTMP from thymine
Step 1 of 2: Thymidine phosphorylase, gene deoA (BMASAVP1_1276), UniProt A1UY21, EC 2.4.2.4
  thymidine + phosphate = 2-deoxy-alpha-D-ribose 1-phosphate + thymine [RHEA:16037]
  Evidence for the pathway: by sequence model
